Bordbar2011_TissueSpecific-Hepatocyte_MetabolicNetwork (BioModels MODEL1111070001): Purine and Pyrimidine Biosynthesis
Organism: Homo sapiens
5 reactions and 8 genes.

- L-Glutamine + H2O + 5-Phospho-alpha-D-ribose 1-diphosphate -> L-Glutamate + Diphosphate + 5-Phospho-beta-D-ribosylamine in the cytoplasm. glutamine phosphoribosyldiphosphate amidotransferase (EC 2.4.2.14), encoded by NM_002703.3.
- H2O + IMP <-> 5-Formamido-1-(5-phospho-D-ribosyl)imidazole-4-carboxamide in the cytoplasm. IMP cyclohydrolase (EC 2.1.2.3, 3.5.4.10), encoded by NM_004044.4.
- 5-amino-1-(5-phospho-D-ribosyl)imidazole-4-carboxylate + L-Aspartate + ATP <-> (S)-2-[5-Amino-1-(5-phospho-D-ribosyl)imidazole-4-carboxamido]succinate + ADP + H+ + Phosphate in the cytoplasm. phosphoribosylaminoimidazolesuccinocarboxamide synthase, encoded by NM_001079525.1 or NM_001079524.1 or NM_006452.3.
- ATP + N2-Formyl-N1-(5-phospho-D-ribosyl)glycinamide + L-Glutamine + H2O -> ADP + 2-(Formamido)-N1-(5-phospho-D-ribosyl)acetamidine + L-Glutamate + 2 H+ + Phosphate in the cytoplasm. phosphoribosylformylglycinamidine synthase (EC 6.3.5.3), encoded by NM_012393.1.
- ATP + 2-(Formamido)-N1-(5-phospho-D-ribosyl)acetamidine -> ADP + 5-amino-1-(5-phospho-D-ribosyl)imidazole + H+ + Phosphate in the cytoplasm. phosphoribosylaminoimidazole synthetase (EC 6.3.3.1), encoded by NM_000819.3 or NM_175085.1.

Genes: NM_002703.3, NM_004044.4, NM_000819.3, NM_175085.1, NM_001079525.1, NM_001079524.1, NM_006452.3, NM_012393.1